Ortholog: spermidine/putrescine transport system permease protein
KEGG ortholog K11071
Symbol: potB

## Pathways
ABC transporters (map02010)

## Functional classification
KEGG Orthology (KO) > Brite Hierarchies > Protein families: signaling and cellular processes > Transporters
Transporters > ABC transporters, prokaryotic type > Mineral and organic ion transporters > Spermidine/putrescine transporter

## Genes in model organisms
Escherichia coli K-12 MG1655: potB
Pseudomonas aeruginosa PAO1: PA0205, PA0325, potB

## Cross-references
COG: COG1176
TC: 3.A.1.11

## References
Furuchi T et al. Characteristics of the gene for a spermidine and putrescine transport system that maps at 15 min on the Escherichia coli chromosome. J Biol Chem 266:20928-33 (1991) PMID:1939142
